# Apoptosis
Organism: Homo sapiens
Source: CancerSEA, state

Members (66):
AEN, AIFM1, APAF1, ATF4, ATM, BAK1, BBC3, BCAP31, BCL10, BCL2L11, BID, BMF, BOK, BRCA2, CASP2, CASP4, CASP9, CDIP1, CIDEB, COA8, CRADD, DAB2IP, DAPK3, DDIT3, DDIT4, DEDD2, DNM1L, DYRK2, E2F2, EP300, G0S2, GSN, IFI16, INHBA, KRT8, LGALS9, MLLT11, MOAP1, NFATC4, NUPR1, P2RX7, PHLDA3, PMAIP1, POLB, PPP1R13B, PPP2R1B, PPP2R5C, PYCARD, RIPK3, SHISA5
SIVA1, SKIL, SNW1, SORT1, ST20, STK3, STK4, TIMP3, TMEM109, TNFRSF12A, TNFRSF1A, TNFRSF1B, TNFRSF21, TP53BP2, USP28, WWOX